Glycine biosynthesis in Kocuria rhizophila (strain ATCC 9341 / DSM 348 / NBRC 103217 / DC2201)

Class: Amino-acid biosynthesis

Sub-pathway: glycine from L-serine
Step 1 of 1: Serine hydroxymethyltransferase, gene glyA (KRH_18000), UniProt B2GM31, EC 2.1.2.1
  (6R)-5,10-methylene-5,6,7,8-tetrahydrofolate + glycine + H2O = (6S)-5,6,7,8-tetrahydrofolate + L-serine [RHEA:15481]
  Cofactors: pyridoxal 5'-phosphate
  Location: Cytoplasm
  Evidence for the pathway: by sequence model
